# PRP4 (pre-mRNA processing factor kinase PRP4K)

Organism: Homo sapiens
Source: Phospho.ELM

Substrates and sites (1):
- ELK1 (ETS transcription factor ELK1): T417 IPSISVDGLSTPVVLSPGPQK; PMID 10799319
